BBS1
Organism: Homo sapiens
Identifier: Q8NFJ9
Protein name: BBSome complex member BBS1

Regulation collected from pathway and interaction resources:
- Binding partners, no direction known: ALDOB [Lit-BM-17, SPIKE; PMID 18000879]; ARL6 [DIP, HINT, IntAct; PMID 25402481, 20603001, 22139371]; BBS2 [HINT, IntAct; PMID 17574030, 22500027, 33961781]; BBS4 [HINT, IntAct; PMID 17574030, 22500027, 31951201, 33961781]; BBS7 [HINT, IntAct; PMID 17574030, 22500027, 33961781]; BBS9 [HINT, IntAct; PMID 17574030, 20080638, 22500027, 29039417, 31951201, 33961781]; EEF1A1 [Lit-BM-17, SPIKE; PMID 18000879]; PARK7 [HINT, IntAct, Lit-BM-17; PMID 18000879, 32814053, 21097510]; PCM1 [HINT, Lit-BM-17; PMID 17574030, 18000879]

Intercellular roles and location: intracellular